Enzyme: 2'-N-acetylparomamine deacetylase
EC 3.5.1.112
Class: Hydrolases > Acting on carbon-nitrogen bonds, other than peptide bonds > In linear amides
Systematic name: 2'-N-acetylparomamine hydrolase (acetate-forming)
Also called: btrD (gene name); neoL (gene name); kanN (gene name)

Reaction:
  2'-N-acetylparomamine + H2O = paromamine + acetate

Reactions in KEGG:
  2'-N-Acetylparomamine + H2O <=> Paromamine + Acetate (R08895)

Substrates:
  2'-N-acetylparomamine; H2O

Products:
  paromamine; acetate

Pathways:
  Neomycin, kanamycin and gentamicin biosynthesis (map00524)
  Biosynthesis of secondary metabolites (map01110)

Comment:
  Involved in the biosynthetic pathways of several clinically important aminocyclitol antibiotics, including kanamycin, butirosin, neomycin and ribostamycin. The enzyme from the bacterium Streptomyces fradiae can also accept 2'''-acetyl-6'''-hydroxyneomycin C as substrate, cf. EC 3.5.1.113, 2'''-acetyl-6'''-hydroxyneomycin C deacetylase [2].

Orthologs:
  2'-N-acetylparomamine deacetylase / 2'''-acetyl-6'''-hydroxyneomycin deacetylase (neoL, K17078)
  2'-N-acetylparomamine deacetylase (btrD, K13551)

History:
  EC 3.5.1.112 created 2012

References:
  Truman AW et al. Characterization of the enzyme BtrD from Bacillus circulans and revision of its functional assignment in the biosynthesis of butirosin. Angew Chem Int Ed Engl 46:1462-4 (2007) PMID:17226887
  Yokoyama K et al. Involvement of two distinct N-acetylglucosaminyltransferases and a dual-function deacetylase in neomycin biosynthesis. Chembiochem 9:865-9 (2008) PMID:18311744
